Reaction: D-alanine + alpha-Glycosylated WTA + ATP = diphosphate + G13180 + AMP
Not balanced or not checked.
Compounds:
- D-alanine (MNXM1105731; chebi:57416), C3H7NO2, charge 0, SMILES C[C@@H]([NH3+])C(=O)[O-]
- alpha-Glycosylated WTA (MNXM1566018; keggG:G13167)
- ATP (MNXM3; chebi:30616), C10H12N5O13P3, charge -4, SMILES NC1=NC=NC2=C1N=CN2[C@@H]1O[C@H](COP(=O)([O-])OP(=O)([O-])OP(=O)([O-])[O-])[C@@H](O)[C@H]1O
- diphosphate (MNXM11; chebi:33019), HO7P2, charge -3, SMILES [H]OP(=O)([O-])OP(=O)([O-])[O-]
- G13180 (MNXM1566031; keggG:G13180)
- AMP (MNXM728294; chebi:456215), C10H12N5O7P, charge -2, SMILES NC1=NC=NC2=C1N=CN2[C@@H]1O[C@H](COP(=O)([O-])[O-])[C@@H](O)[C@H]1O

The same reaction in each source database:
- KEGG: ATP + D-Alanine + alpha-Glycosylated WTA <=> AMP + Diphosphate + G13180

Names: D-alanine--poly(phosphoribitol) ligase
EC numbers: 6.1.1.13 (D-alanine--poly(phosphoribitol) ligase)
Source identifiers: KEGG R12863
MetaNetX MNXR199042
